L-carnitine degradation I

Source: MetaCyc pathway diagram

Identifier: CARNMET-PWY

Processes:
1. L-carnitine + coenzyme A + ATP => AMP + L-carnitinyl-CoA + diphosphate
   catalysed by: CaiC
2. L-carnitinyl-CoA => H2O + crotonobetainyl-CoA
   catalysed by: CaiD
3. crotonobetainyl-CoA + a reduced electron-transfer flavoprotein => γ-butyrobetainyl-CoA + an oxidized electron-transfer flavoprotein + H+
   catalysed by: CaiA (needs or is activated by FAD) (inhibited by choline, γ-butyrobetaine, D-carnitine, Cu2+, EDTA, Hg2+)
4. γ-butyrobetainyl-CoA + L-carnitine => γ-butyrobetaine + L-carnitinyl-CoA
   catalysed by: CaiB
